Caption: (a) Metabolic pathway diagram showing altered metabolites in MCF-7/ADR cells. Downward arrows indicate significantly lower levels (p < 0.05) in 6-MP—TAT—AuNPs4.1nm treated MCF-7/ADR. (b) Heat map of UPLC*MS detected metabolites in MCF-7/ADR cells treated with 6-MP—TAT—AuNPs4.1nm and 6-MP—TAT—AuNPs5.4nm, respectively, with corrected p < 0.05. The color bar represents the UPLC/MS peak abundance. 6-MP–TAT–AuNPs with a fixed 6-MP concentration of 1/2 IC50. *: 2-(acetylamino)-1,5-anhydro-2-deoxy-3-O-b-D-galactopyranosyl-D-arabino-Hex-1-enitol.
Paper: The critical size of gold nanoparticles for overcoming P-gp mediated multidrug resistance. Yuqian Jiang, et al. Nanoscale. ;12(31):16451-16461. PMC7430045, F9
Pathway figure: Critical size of gold nanoparticles for overcoming P-gp mediated multidrug resistance
